# Naphthalene degradation (ec00626)

Organism: Escherichia coli K-12 MG1655
Source: ECMDB

## Proteins
Alcohol dehydrogenase, propanol-preferring (adhP, b1478, P39451); Aldehyde-alcohol dehydrogenase (adhE, b1241, P0A9Q7); predicted Fe-containing alcohol dehydrogenase, Pfam00465 family (yiaY, b3589, P37686)

## Metabolites
(2-Naphthyl)methanol; 1-Hydroxymethylnaphthalene; 2-Naphthaldehyde; Aldehyde; Hydrogen ion; Ketone; NAD; NADH; Pyrocatechol; Secondary alcohol; Succinyl-CoA